Pathway figure: Class IA PI3Kinase Regulatory Subunit, p85A, Mediates Mast Cell Development through Regulation of Growth and Survival Related Genes
Paper: Class IA PI3Kinase Regulatory Subunit, p85α, Mediates Mast Cell Development through Regulation of Growth and Survival Related Genes. Subha Krishnan, et al. PLoS One. 2012;7(1):e28979. PMC3251560, F8
Possible Homo sapiens genes, matched automatically to the figure's text: PCGF2, CBX4, TUBG1, ADRM1, SLC1A1, TUBB3, MAGI1, MALL

Caption: Altered genes in p85α−/− cells after SCF stimulation were analyzed by IPA software to analyze their closely associated gene network. Significantly altered cell survival related genes in p85α−/− MCp's in response to SCF stimulation were indicated.
